MNXR201705: reaction in the MetaNetX namespace

Reaction: L-thyroxine [side 1] + L-glutamate [side 2] = L-thyroxine [side 2] + L-glutamate [side 1]
Mass and charge balanced. Transport between compartments.

The same reaction in each source database:
- Rhea 72303: L-thyroxine(out) + L-glutamate(in) = L-thyroxine(in) + L-glutamate(out)
